Consequences of driver gene mutations in canonical Wnt signaling
Decoding Somatic Driver Gene Mutations and Affected Signaling Pathways in Human Medulloblastoma Subgroups. Charles J. Robbins, et al. J Cancer. 2018;9(24):4596-4610. PMC6299398, F3

The consequences of driver gene mutations in canonical Wnt signaling. Canonical Wnt activation results in CTTNB1 accumulation by inhibiting the destruction complex through phosphorylation of GSK3β. Activation of Akt from the PIK3CA/Akt pathway also enhances the phosphorylation of GSK3β, which in turn inhibits the phosphorylation and proteosomal degradation of CTNNB1. This permits CTNNB1 to enter the nucleus and activate transcription of Wnt responsive genes. FBXW7 loss-of-function mutations may enhance Wnt activation through CTNNB1 accumulation.

Automatic matches of the figure's words to Homo sapiens gene names (unchecked): CTNNB1, PIK3CA, IRS1, FBXW7, GSK3B
